A glycan

## Properties
  Mass: 1703.5 (PP-Dol)
  Composition: (Glc)3 (GlcNAc)2 (Man)5 (PP-Dol)1

The glycan described above: (Glc)3 (GlcNAc)2 (Man)5 (PP-Dol)1
KEGG glycan G04534

## Cross-references
  CCSD
  GlyTouCan: G54067ZR
  JCGGDB: JCGG-STR000486
